Apigenin
Sus scrofa, Comparative Toxicogenomics Database, MeSH D047310

Interactions in context:
- Apigenin inhibits the reaction [Lipopolysaccharides results in increased expression of CXCL8 mRNA] (PMID 26180592)
- Apigenin inhibits the reaction [Lipopolysaccharides results in increased expression of IL6 mRNA] (PMID 26180592)
- Apigenin inhibits the reaction [Lipopolysaccharides results in increased expression of PTGS2 mRNA] (PMID 26180592)

Effects on cell and tissue processes:
- Apigenin results in increased cell death, in Intestines, Epithelial Cells, Cell Line (PMID 26180592)
- Apigenin results in increased hydrogen peroxide biosynthetic process, in Intestines, Epithelial Cells, Cell Line (PMID 26180592)
